Fau (MGI:MGI:102547)
GO-CAM causal activity model. Organism: Mus musculus.

Annotated activities:
- Fau has protein binding; input Tfg [PMID 11591653]